MNXR184888: reaction in the MetaNetX namespace

Reaction: GDP (MNXM1103285) + H(+) (MNXM1) + AcPIM3 (MNXM744264) = GDP-alpha-D-mannose (MNXM1104188) + a 2-O-(alpha-D-mannosyl)-6-O-(6-O-acyl-alpha-D-mannosyl)-1-phosphatidyl-1D-myo-inositol (MNXM480742)
Mass and charge balanced.
Compounds:
- GDP (MNXM1103285; chebi:58189), C10H12N5O11P2, charge -3, SMILES NC1=NC2=C(N=CN2[C@@H]2O[C@H](COP(=O)([O-])OP(=O)([O-])[O-])[C@@H](O)[C@H]2O)C(=O)N1
- H(+) (MNXM1; mnx:PROTON), H, charge 1, SMILES [H+]
- AcPIM3 (MNXM744264; seedM:cpd36604), C30H45O29P*3, charge -1, SMILES [*]C(=O)OC[C@H](COP(=O)([O-])O[C@@H]1[C@H](O[C@H]2O[C@H](COC([*])=O)[C@@H](O)[C@H](O)[C@@H]2O)[C@H](O)[C@@H](O)[C@H](O)[C@H]1O[C@H]1O[C@H](CO[C@H]2O[C@H](CO)[C@@H](O)[C@H](O)[C@@H]2O)[C@@H](O)[C@H](O)[C@@H]1O)OC([*])=O
- GDP-alpha-D-mannose (MNXM1104188; chebi:57527), C16H23N5O16P2, charge -2, SMILES NC1=NC2=C(N=CN2[C@@H]2O[C@H](COP(=O)([O-])OP(=O)([O-])O[C@H]3O[C@H](CO)[C@@H](O)[C@H](O)[C@@H]3O)[C@@H](O)[C@H]2O)C(=O)N1
- a 2-O-(alpha-D-mannosyl)-6-O-(6-O-acyl-alpha-D-mannosyl)-1-phosphatidyl-1D-myo-inositol (MNXM480742; chebi:136625), C24H35O24P*3, charge -1, SMILES [*]C(=O)OC[C@H](COP(=O)([O-])O[C@@H]1[C@H](O[C@H]2O[C@H](COC([*])=O)[C@@H](O)[C@H](O)[C@@H]2O)[C@H](O)[C@@H](O)[C@H](O)[C@H]1O[C@H]1O[C@H](CO)[C@@H](O)[C@H](O)[C@@H]1O)OC([*])=O
EC numbers: 2.4.1.M20

The same reaction in each source database:
- ModelSEED rxn42967: GDP-mannose + Phosphatidyl-myo-inositol-Man-6-acyl-Man = GDP + AcPIM3
